Organism: Homo sapiens
Source: miRTarBase
Content: experimentally tested microRNA to target interactions; genes are those of the organism named

Repressed targets with strong evidence (7):
- CARD11 (caspase recruitment domain family member 11): Luciferase reporter assay, qRT-PCR, Western blot (site gtaccaggctatgatttctct, gtaccaggctatgaaaagagt); PMID 26206083
- CDK4 (cyclin dependent kinase 4): Luciferase reporter assay, qRT-PCR, Western blot (site uccuucuccuucccAUUUCUCu, uccuucuccuucccUAAAGAGu); PMID 26559153
- MMP8 (matrix metallopeptidase 8): Luciferase reporter assay, qRT-PCR, Western blot; PMID 26339374
- SPAG5 (sperm associated antigen 5): Luciferase reporter assay; PMID 27037000
- TRIAP1 (TP53 regulated inhibitor of apoptosis 1): Luciferase reporter assay, Western blotting, qRT-PCR; PMID 33879126
- TWIST1 (twist family bHLH transcription factor 1): Luciferase reporter assay, Microarray, qRT-PCR, Western blot (site cauCACUAUGG--ACUUUCUCu); PMID 23105110
- ZEB1 (zinc finger E-box binding homeobox 1): Luciferase reporter assay, Microarray, qRT-PCR, Western blot; PMID 23105110

Weak evidence from HITS-CLIP, PMID 19536157 (5):
- SIPA1L1 (signal induced proliferation associated 1 like 1)
- GPBP1 (GC-rich promoter binding protein 1)
- DPY19L4 (dpy-19 like 4)
- C10orf105 (chromosome 10 open reading frame 105)
- PUS7L (pseudouridine synthase 7 like)

Weak evidence from HITS-CLIP, PMID 23313552 (4):
ARL6IP1, EDEM3, H3C2, UBQLN1

Weak evidence from HITS-CLIP, PMID 23824327 (14):
- NFAM1 (NFAT activating protein with ITAM motif 1)
- PPP1R15A (protein phosphatase 1 regulatory subunit 15A)
- KDM7A (lysine demethylase 7A)
- PTCD2 (pentatricopeptide repeat domain 2)
- CLCN3 (Cl-/H+ antiporter 3)
- COX17 (cytochrome c oxidase copper chaperone COX17)
- RANBP2 (RAN binding protein 2)
- ZNF660 (zinc finger protein 660)
- HS3ST5 (heparan sulfate-glucosamine 3-sulfotransferase 5)
- PRRG4 (proline rich and Gla domain 4)
- ZNF226 (zinc finger protein 226)
- PLAAT5 (phospholipase A and acyltransferase 5)
- PSMC1 (proteasome 26S subunit, ATPase 1)
- SPOP (speckle type BTB/POZ protein)

Weak evidence from HITS-CLIP, PMID 24374217 (22):
- CDC27 (cell division cycle 27)
- SMIM48 (small integral membrane protein 48)
- CNOT4 (CCR4-NOT transcription complex subunit 4)
- SETX (senataxin)
- FXR2 (FMR1 autosomal homolog 2)
- WASF3 (WASP family member 3)
- DNMT3A (DNA methyltransferase 3 alpha)
- KLHL2 (kelch like family member 2)
- NUCB2 (nucleobindin 2)
- KAT2B (lysine acetyltransferase 2B)
- CALM1 (calmodulin 1)
- TULP3 (TUB like protein 3)
- KIF21A (kinesin family member 21A)
- ARFGEF2 (ARF guanine nucleotide exchange factor 2)
- SF3B1 (splicing factor 3b subunit 1)
- STT3A (STT3 oligosaccharyltransferase complex catalytic subunit A)
- PEBP1 (phosphatidylethanolamine binding protein 1)
- SLC39A6 (solute carrier family 39 member 6)
- DNAJB9 (DnaJ heat shock protein family (Hsp40) member B9)
- RPS4X (ribosomal protein S4 X-linked)
- SFMBT2 (Scm like with four mbt domains 2)
- ACP3 (acid phosphatase 3)

Weak evidence from HITS-CLIP, PMID 24906430 (1):
- PARP15 (poly(ADP-ribose) polymerase family member 15)

Weak evidence from HITS-CLIP, PMID 27418678 (3):
- IL1RAPL1 (interleukin 1 receptor accessory protein like 1)
- LNPEP (leucyl and cystinyl aminopeptidase)
- TTC19 (tetratricopeptide repeat domain 19)

Weak evidence from PAR-CLIP, PMID 20371350 (14):
- BASP1 (brain abundant membrane attached signal protein 1)
- CBX6 (chromobox 6)
- GRWD1 (glutamate rich WD repeat containing 1)
- IGF1R (insulin like growth factor 1 receptor)
- OSBPL3 (oxysterol binding protein like 3)
- OTUD1 (OTU deubiquitinase 1)
- PSME3 (proteasome activator subunit 3)
- RNPS1 (RNA binding protein with serine rich domain 1)
- SF1 (splicing factor 1)
- SOX4 (SRY-box transcription factor 4)
- SPINT2 (serine peptidase inhibitor, Kunitz type 2)
- TRMT112 (tRNA methyltransferase activator subunit 11-2)
- ZNF652 (zinc finger protein 652)
- ZWINT (ZW10 interacting kinetochore protein)

Weak evidence from PAR-CLIP, PMID 21572407 (20):
- ABRACL (ABRA C-terminal like)
- BUB1 (BUB1 mitotic checkpoint serine/threonine kinase)
- COCH (cochlin)
- DDX3Y (DEAD-box helicase 3 Y-linked)
- ENPP5 (ectonucleotide pyrophosphatase/phosphodiesterase family member 5)
- GLO1 (glyoxalase I)
- MCM4 (minichromosome maintenance complex component 4)
- OPHN1 (oligophrenin 1)
- PPP1R37 (protein phosphatase 1 regulatory subunit 37)
- PTPDC1 (protein tyrosine phosphatase domain containing 1)
- RNF157 (ring finger protein 157)
- SAR1A (secretion associated Ras related GTPase 1A)
- SHISA9 (shisa family member 9)
- SLC25A46 (solute carrier family 25 member 46)
- SLC39A14 (solute carrier family 39 member 14)
- STK11IP (serine/threonine kinase 11 interacting protein)
- TP53RK (TP53 regulating kinase)
- ZIK1 (zinc finger protein interacting with K protein 1)
- ZKSCAN8 (zinc finger with KRAB and SCAN domains 8)
- ZNF367 (zinc finger protein 367)

Weak evidence from PAR-CLIP, PMID 22012620 (7):
AHSA2P, DPYSL2, ELAVL2, GGA2, SULT1B1, YTHDF3, ZMYM1

Weak evidence from PAR-CLIP, PMID 22100165 (39):
- GLIS3 (GLIS family zinc finger 3)
- IKBIP (IKBKB interacting protein)
- BCL2L13 (BCL2 like 13)
- CAB39 (calcium binding protein 39)
- RCBTB1 (RCC1 and BTB domain containing protein 1)
- UQCC6 (ubiquinol-cytochrome c reductase complex assembly factor 6)
- OR2A4 (olfactory receptor family 2 subfamily A member 4)
- CNDP2 (carnosine dipeptidase 2)
- TAF1B (TATA-box binding protein associated factor, RNA polymerase I subunit B)
- TRA2B (transformer 2 beta homolog)
- UBE2D3 (ubiquitin conjugating enzyme E2 D3)
- ADAM22 (ADAM metallopeptidase domain 22)
- STS (steroid sulfatase)
- ZMAT3 (zinc finger matrin-type 3)
- TSPYL1 (TSPY like 1)
- ITGA2 (integrin subunit alpha 2)
- TRIM5 (tripartite motif containing 5)
- POU2F1 (POU class 2 homeobox 1)
- SLC16A9 (solute carrier family 16 member 9)
- XRRA1 (X-ray radiation resistance associated 1)
- CLIC4 (CLIC family member 4)
- CTIF (cap binding complex dependent translation initiation factor)
- TNRC6C (trinucleotide repeat containing adaptor 6C)
- LAMA2 (laminin subunit alpha 2)
- MTNAP1 (mitochondrial nucleoid associated protein 1)
- IGF1 (insulin like growth factor 1)
- CDCP1 (CUB domain containing protein 1)
- KDM5A (lysine demethylase 5A)
- ACSL6 (acyl-CoA synthetase long chain family member 6)
- PTPRN2 (protein tyrosine phosphatase receptor type N2)
- NUFIP2 (nuclear FMR1 interacting protein 2)
- FAM161B (FAM161 centrosomal protein B)
- CLIC5 (CLIC family member 5)
- HNRNPA2B1 (heterogeneous nuclear ribonucleoprotein A2/B1)
- CCDC80 (coiled-coil domain containing 80)
- ZNF37A (zinc finger protein 37A)
- BACH1 (BTB domain and CNC homolog 1)
- RPL12 (ribosomal protein L12)
- IKZF5 (IKAROS family zinc finger 5)

Weak evidence from PAR-CLIP, PMID 22291592 (2):
STRN, SETD5

Weak evidence from PAR-CLIP, PMID 23446348 (20):
DCK, FAM241A, HNRNPU, LCOR, MSANTD4, MSL1, NUP42, ONECUT2, PCLAF, PHB2, PRKD3, RAB32, SESN3, SLC2A3, SMG1, TCF7L2, TRAM2, UCP1, ZNF121, ZNF579

Weak evidence from PAR-CLIP, PMID 23592263 (31):
- ARL8B (ARF like GTPase 8B)
- C5orf22 (chromosome 5 open reading frame 22)
- CCT2 (chaperonin containing TCP1 subunit 2)
- CHAC1 (ChaC glutathione specific gamma-glutamylcyclotransferase 1)
- COPA (coat protein complex I subunit alpha)
- CRTAP (cartilage associated protein)
- CSTF2 (cleavage stimulation factor subunit 2)
- CTDSPL2 (CTD small phosphatase like 2)
- DNAJC10 (DnaJ heat shock protein family (Hsp40) member C10)
- DNALI1 (dynein axonemal light intermediate chain 1)
- DPY19L1 (dpy-19 like C-mannosyltransferase 1)
- DUSP18 (dual specificity phosphatase 18)
- FKBP5 (FKBP prolyl isomerase 5)
- GPR137C (G protein-coupled receptor 137C)
- IER2 (immediate early response 2)
- KIAA1191 (KIAA1191)
- LDLR (low density lipoprotein receptor)
- MTCH1 (mitochondrial carrier 1)
- PDE4DIP (phosphodiesterase 4D interacting protein)
- POTED (POTE ankyrin domain family member D)
- REST (RE1 silencing transcription factor)
- RUBCN (rubicon autophagy regulator)
- SLC35F6 (solute carrier family 35 member F6)
- SLC71A2 (solute carrier family 71 member 2)
- SOD2 (superoxide dismutase 2)
- SOX11 (SRY-box transcription factor 11)
- TRAM1 (translocation associated membrane protein 1)
- TSC22D2 (TSC22 domain family member 2)
- TXLNA (taxilin alpha)
- UBE2G1 (ubiquitin conjugating enzyme E2 G1)
- WDR1 (WD repeat domain 1)

Weak evidence from PAR-CLIP, PMID 24398324 (7):
- CCDC71L (coiled-coil domain containing 71 like)
- GIGYF1 (GRB10 interacting GYF protein 1)
- GPX8 (glutathione peroxidase 8 (putative))
- HNRNPF (heterogeneous nuclear ribonucleoprotein F)
- LAMTOR1 (late endosomal/lysosomal adaptor, MAPK and MTOR activator 1)
- NCOA2 (nuclear receptor coactivator 2)
- PISD (phosphatidylserine decarboxylase)

Weak evidence from PAR-CLIP, PMID 26701625 (11):
GLIS2, KLF13, PPP1R18, HDGF, ACTG1, RNF40, FSCN1, MEPCE, DCUN1D5, RBM23, BCL2L12

Weak evidence from PAR-CLIP, PMID 27292025 (4):
PPP1R21, SAMD12, POGLUT3, LIMK1

microRNA: hsa-miR-539-5p
